Glyoxylate and dicarboxylate metabolism in an organism that the file does not name
Subsystem of OptFlux repository model iCyp752, a genome-scale metabolic model of an organism that the file does not name. It holds 12 reactions and 18 genes.
The model file names no subsystems; reactions are grouped by the subsystem or pathway that their identifiers have in BiGG, VMH, KEGG or MetaCyc, so a group may be only a fragment of its pathway.

- D-Ribulose 1,5-bisphosphate + O2 -> 2 H+ + 3-Phosphoglycerate + 2-Phosphoglycolate in the carboxysome. D-Ribulose 1,5-bisphosphate carboxy-lyase (dimerizing) (EC 4.1.1.39), encoded by (PCC8801_1602) and (PCC8801_1604).
- H2O + 10-Formyltetrahydrofolate -> H+ + Formate + Tetrahydrofolate in the cytosol. 10-Formyltetrahydrofolate amidohydrolase (EC 3.5.1.10), encoded by PCC8801_4374.
- NAD + Formate -> NADH + CO2 in the cytosol. Formate:NAD+ oxidoreductase (EC 1.2.1.2), encoded by PCC8801_0540.
- NAD + Tetrahydrofolate + Glycine -> NADH + NH3 + CO2 + 5-10-Methylenetetrahydrofolate in the cytosol. glycine synthase (EC 2.1.2.10), encoded by PCC8801_1269 and PCC8801_3557 and PCC8801_3920 and (PCC8801_0063 or PCC8801_3824).
- 4-Hydroxy-2-oxoglutarate <-> Pyruvate + Glyoxalate in the cytosol. 4-Hydroxy-2-oxoglutarate glyoxylate-lyase (EC 4.1.3.16), encoded by PCC8801_4339.
- H2O + NAD + Glycolaldehyde -> NADH + 2 H+ + Glycolate in the cytosol. glycolaldehyde:NAD+ oxidoreductase (EC 1.2.1.21), encoded by PCC8801_1527.
- O2 + Glycolate -> Glyoxalate + H2O2 in the cytosol. (S)-2-Hydroxy-acid:oxygen 2-oxidoreductase (EC 1.1.3.15), encoded by PCC8801_1954 and PCC8801_1953 and PCC8801_0822.
- NAD + Glycolate -> NADH + H+ + Glyoxalate in the cytosol. Glycolate:NAD+ oxidoreductase (EC 1.1.3.15), encoded by PCC8801_1954 and PCC8801_1953 and PCC8801_0822.
- H2O + 2-Phosphoglycolate -> H+ + Phosphate + Glycolate in the cytosol. 2-Phosphoglycolate phosphohydrolase (EC 3.1.3.18), encoded by PCC8801_2887.
- NADH + H+ + Tartronate semialdehyde -> NAD + Glycerate in the cytosol. (R)-Glycerate:NAD+ oxidoreductase (EC 1.1.1.60), encoded by PCC8801_3042 or PCC8801_1305.
- H+ + NADPH + Tartronate semialdehyde -> NADP + Glycerate in the cytosol. (R)-Glycerate:NADP+ oxidoreductase (EC 1.1.1.60), encoded by PCC8801_3042 or PCC8801_1305.
- 2-Oxoglutarate + 2 H+ + L-Glutamine + 2 Reduced ferredoxin -> 2 L-Glutamate + 2 Oxidized ferredoxin in the cytosol. L-Glutamate:ferredoxin oxidoreductase (transaminating) (EC 1.4.7.1), encoded by PCC8801_3730.